# spoVAA to lysA operon

Organism: Bacillus subtilis 168
Source: SubtiWiki

Genes in order:
1. spoVAA (BSU_23440): unknown
2. spoVAB (BSU_23430): unknown
3. spoVAC (BSU_23420): subunit of dipicolinate uptake complex
4. spoVAD (BSU_23410): binding protein for DPA
5. spoVAEB (BSU_23402): spore germinant protein
6. spoVAEA (BSU_23401): stage V sporulation germinant protein
7. spoVAF (BSU_23390): part of the SpoVAF-[a protein] heteromeric ion channel
8. lysA (BSU_23380): diaminopimelate decarboxylase

Sigma factor: sigG
Activated by: spoVT
